Organism: Homo sapiens

Complexes listed under this subunit:
HT_SC_Cluster390: USP17L4, USP17L10, USP17L13, USP17L12, USP17L11, USP17L7, USP17L8, DHX34, DHX30, USP33, USP42, USP36, [this subunit] [Compleat]

Subunit: USP20